MNXR193541: reaction in the MetaNetX namespace

Reaction: GDP (MNXM1103285) + alpha-L-Fuc-(1->3)-alpha-D-GalNAc-PP-Und (MNXM1132609) + H(+) (MNXM1) = GDP-beta-L-fucose (MNXM1364176) + N-acetyl-alpha-D-galactosaminyl-di-trans,octa-cis-undecaprenyl diphosphate (MNXM1368155)
Mass and charge balanced.
Compounds:
- GDP (MNXM1103285; chebi:58189), C10H12N5O11P2, charge -3, SMILES NC1=NC2=C(N=CN2[C@@H]2O[C@H](COP(=O)([O-])OP(=O)([O-])[O-])[C@@H](O)[C@H]2O)C(=O)N1
- alpha-L-Fuc-(1->3)-alpha-D-GalNAc-PP-Und (MNXM1132609; metacycM:CPD-23880), C69H113NO16P2, charge -2, SMILES CC(=O)N[C@H]1[C@@H](OP(=O)([O-])OP(=O)([O-])OC/C=C(/C)CC/C=C(/C)CC/C=C(/C)CC/C=C(/C)CC/C=C(/C)CC/C=C(/C)CC/C=C(/C)CC/C=C(/C)CC/C=C(\C)CC/C=C(\C)CCC=C(C)C)O[C@H](CO)[C@H](O)[C@@H]1O[C@@H]1O[C@@H](C)[C@@H](O)[C@@H](O)[C@@H]1O
- H(+) (MNXM1; mnx:PROTON), H, charge 1, SMILES [H+]
- GDP-beta-L-fucose (MNXM1364176; chebi:57273), C16H23N5O15P2, charge -2, SMILES C[C@@H]1O[C@H](OP(=O)([O-])OP(=O)([O-])OC[C@H]2O[C@@H](N3C=NC4=C3N=C(N)NC4=O)[C@H](O)[C@@H]2O)[C@@H](O)[C@H](O)[C@@H]1O
- N-acetyl-alpha-D-galactosaminyl-di-trans,octa-cis-undecaprenyl diphosphate (MNXM1368155; chebi:74214), C63H103NO12P2, charge -2, SMILES CC(=O)N[C@H]1[C@@H](OP(=O)([O-])OP(=O)([O-])OC/C=C(/C)CC/C=C(/C)CC/C=C(/C)CC/C=C(/C)CC/C=C(/C)CC/C=C(/C)CC/C=C(/C)CC/C=C(/C)CC/C=C(\C)CC/C=C(\C)CCC=C(C)C)O[C@H](CO)[C@H](O)[C@@H]1O
EC numbers: 2.4.1

The same reaction in each source database:
- MetaCyc RXN-21932: GDP-beta-L-fucose + alpha-D-GalNAc-PP-Und => GDP + alpha-L-Fuc-(1->3)-alpha-D-GalNAc-PP-Und + H+
